# MOB1B
Type: protein
Organism: Homo sapiens
Identifier: Q7L9L4
Protein name: MOB kinase activator 1B

Targets:
MOB1B up-regulates LATS1 by binding. PMID 21084559
MOB1B up-regulates LATS1/2 (protein family) by binding. PMID 21084559
MOB1B up-regulates LATS2 by binding. PMID 21084559